Organism: Homo sapiens
Source: HPA subcellular, location

Members (367):
ABCB6, ABCC8, ACADM, ACADS, ACLY, ACTR10, ADAM32, AFG3L2, AGBL2, AK7, AK8, AKAP3, AKT1, ARL13A, ARL13B, ARMS2, ART3, ATG16L1, ATP5F1D, ATP5MG, ATP5MGL, ATP6V0A2, B9D1, BAD, BAG2, BBS4, BBS9, BEST2, BOLL, BRAF, BSG, C16orf78, C2CD3, C2CD6, CABYR, CACNA2D3, CACNA2D4, CAMK2A, CAMK2B, CAMK2D, CAMK2G, CAPN11, CAPN2, CASP8, CATSPER1, CATSPER2, CATSPER3, CATSPERE, CATSPERG, CATSPERZ
CAV1, CBLN1, CBLN2, CBLN4, CBY2, CC2D2A, CCDC181, CCDC34, CCDC63, CCDC65, CCT5, CCT8, CDK20, CDK5RAP2, CEP135, CEP162, CEP164, CEP290, CEP55, CETN1, CETN2, CFAP100, CFAP119, CFAP126, CFAP20, CFAP276, CFAP298, CFAP43, CFAP45, CFAP46, CFAP58, CFAP61, CFAP70, CFAP95, CFAP96, CFAP99, CIMAP1A, CIMAP1D, CIMIP2A, CKLF, CLIC4, CLIP1, CLNS1A, CLXN, CNGA1, CNGA3, COX6A1, COX6B1, CPLANE1, CPS1
CSNK1D, CTNNA1, CTXN3, CXorf66, CYB5R3, CYLD, DAW1, DBNDD1, DCDC2, DCST1, DCTN2, DCTN3, DDB1, DIABLO, DLD, DNAAF11, DNAAF4, DNAH10, DNAH12, DNAH17, DNAH3, DNAH8, DNAI1, DNAI4, DNAJB13, DNAJC5, DNAL1, DNAL4, DNALI1, DRC3, DUSP21, DYDC1, DYDC2, DYNC1I2, DYNC2H1, DYNC2LI1, DYNLL1, DYNLL2, EFHC1, EGFR, EML4, ENKUR, EPHA7, FLAD1, FLT4, FSCB, FYB2, GAPDHS, GAS8, GLG1
GNAI1, GNAI3, GNAT1, GOPC, GPIHBP1, GRK1, H1-7, H3-3A, H3-4, H3-5, H3-7, H3C11, H3C15, H3Y1, H3Y2, HADHB, HAUS6, HAUS7, HIP1, HMGB2, HPRT1, HSPA5, HUWE1, IFT122, IFT20, IFT22, IFT25, IFT43, IFT46, IFT88, IMMP2L, IMPG1, IQCD, IQUB, ITGB6, ITLN1, ITPR2, KCNU1, KCTD16, KDR, KIF11, KIF12, KIF13A, KIF14, KIF17, KIF1B, KIF1C, KIF23, KIF2A, KIF2B
KIF4A, KIF4B, KIF5A, KLB, KRT31, KRT33A, KRT33B, KRT34, KRT39, LAP3, LCA5L, LDHC, LNPK, LRRC45, LYZL4, MAK, MAP1A, MAP1S, MAP2K2, MARS1, MDM2, MERTK, MFF, MLF1, MOK, MPC1, NBPF1, NBPF10, NBPF11, NBPF12, NBPF14, NBPF15, NBPF19, NBPF20, NBPF26, NBPF8, NBPF9, NDRG1, NDUFA11, NDUFA8, NDUFB11, NDUFB4, NDUFS3, NSF, NUBP1, NUDCD3, OAZ3, ODAD2, ODAD3, ODAD4
ODF2, ODF4, OR6P1, PACRG, PFKM, PGK1, PGK2, PGRMC1, PIK3R3, PKHD1L1, PKM, PLPP3, PMFBP1, POC1A, PPP1R3D, PPP2R5E, PPP4R1, PROM2, PRSS21, PSD3, PSMA7, PSMA8, PSMB5, PSMC4, PSMD10, PSMD11, PSMD7, PTEN, RAB11A, RAB11FIP4, RAB11FIP5, RAB27A, RALGAPA1, RAP1GAP2, RBM5, RCVRN, RGS9BP, RIBC2, RNPEP, ROPN1, ROPN1B, ROPN1L, RP2, RPGR, RSPH9, SAXO4, SAXO5, SCAMP2, SEPTIN11, SEPTIN2
SEPTIN6, SEPTIN8, SLC22A14, SLC2A2, SLC2A5, SLC9B1, SPA17, SPACA7, SPAG1, SPAG17, SPAG6, SPAG8, SPATA20, SPATA31F1, SPMAP2, SPMAP2L, SPMIP2, SPMIP6, SPMIP7, SPMIP9, SSBP1, SSX2IP, STAT2, STPG2, SUGT1, TBC1D30, TCHP, TEKT2, TEKT3, TEKT4, TP53I11, TPPP2, TRIP13, TSSK1B, TTC21B, TTC29, TTLL6, TTLL9, TUBB, TUBB1, TUBB2A, TUBB2B, TUBB3, TUBB4A, TUBB4B, TUBB6, TUBB8, TUBB8B, TUBG1, TUBG2
TULP4, UBE2A, UBE2B, UBR4, UNC119B, USH2A, VARS1, VCAN, VPS37A, VPS50, WBP11, WDR11, WDR19, WDR5, WDR54, WRAP73, ZG16

Category: Principal piece